Targeted knockdown of polo-like kinase 1 alters metabolic regulation in melanoma
Targeted knockdown of polo-like kinase 1 alters metabolic regulation in melanoma. Rosie Elizabeth Ann Gutteridge, et al. Cancer Lett. ;394:13-21. PMC5415376, F3

A network pathway was generated after uploading the PCR array data to the IPA software. Highlighted molecules with pink boundaries are those involved in cancer, and the ones with blue text color (CD3, ENO2 and AKT) are those specifically involved in melanoma. The gene gene interactions are indicated by arrows. The solid lines denote a robust correlation with partner genes, and dashed lines indicate statistically significant but less frequent correlations.

Automatic matches of the figure's words to Homo sapiens gene names (unchecked): C1QL3, BPGM, PGAM2, PCK2, PDK4, MDH2, PCK1, FBP1, CS, ENO2, HK2, PDK1, TALDO1, IDH1, G6PD, PDK3, GSK3A
